A KEGG ortholog group

Pathways:
* Cytokine-cytokine receptor interaction (map04060)
* Viral protein interaction with cytokine and cytokine receptor (map04061)
* Chemokine signaling pathway (map04062)

Functional classification:
* KEGG Orthology (KO) > Brite Hierarchies > Protein families: signaling and cellular processes > Cilium and associated proteins
* KEGG Orthology (KO) > Brite Hierarchies > Protein families: signaling and cellular processes > G protein-coupled receptors
* KEGG Orthology (KO) > Brite Hierarchies > Protein families: signaling and cellular processes > Cytokine receptors
* KEGG Orthology (KO) > Brite Hierarchies > Protein families: signaling and cellular processes > CD molecules
* Cilium and associated proteins > Motile cilia and associated proteins > Sperm associated proteins
* G protein-coupled receptors > Rhodopsin family > Chemokine > CC Chemokine
* Cytokine receptors > Chemokine receptors > CC Chemokine
* CD molecules > Proteins

The ortholog described above: C-C chemokine receptor type 6
KEGG ortholog K04181
Symbol: CCR6, CD196

Genes in model organisms:
* Homo sapiens (human): CCR6
* Mus musculus (house mouse): Ccr6
* Rattus norvegicus (rat): Ccr6
* Danio rerio (zebrafish): ccr6b, ccr6a

Cross-references:
* GO: 0016493

References:
* Baba M et al. Identification of CCR6, the specific receptor for a novel lymphocyte-directed CC chemokine LARC. J Biol Chem 272:14893-8 (1997) PMID:9169459
